Text mining of the figure suggests these Homo sapiens genes: CGA, HTC2, CGB5, CGB3, PIGF, PGF, VEGFA, VEGFB, VEGFC, VEGFD

Caption: How placenta and maternal systemic cardiovascular systems interact for the women adaptation to the pregnancy. Spiral artery modification (obtained thanks to the trophoblast invasion process) reduces the utero-placental flow resistance. This artery modifications are associated with the placental secretion of angiogenic factors (i.e., vascular endothelial growth factor VEGF, placental growth factor PlGF) increasing nitric oxide (NO) and other vasodilatory factors such as prostacyclin (PGI2) and endothelium-derived hyperpolarizing factor (EDHF). Pregnancy hormones (human chorion gonadotropin HCG, estrogen, progesterone, relaxin) and placental secreted factors show many functions during pregnancy. They act as angiogenic factors and are able to activate the renin-angiotensin system, inducing the increase of aldosterone level and water and sodium reabsorption from the kidney, leading in turn to plasma volume expansion and hemodilution. Moreover, estrogens are indirectly able to intervene in the regulation of the pathway of NO and relaxin acts in the maternal hemodynamic adaptation, playing a role in the reduction of renal artery resistance. The increased NO in renal arteries also contributed to the reduction of renal vascular resistance. The result is an increased maternal blood volume with increased cardiac output and reduction in peripheral resistance. A detailed review of placental signaling of the maternal organism has been recently performed by Osol et al. []
Paper: Fetal Growth Restriction: Does an Integrated Maternal Hemodynamic-Placental Model Fit Better?. F. Mecacci, et al. Reprod Sci. 2021 Sep;28(9):2422-2435. PMC8346440, F1
Pathway figure: Fetal Growth Restriction: Does an Integrated Maternal Hemodynamic-Placental Model Fit Better?
